# EIF4EBP2
Organism: Homo sapiens
Identifier: Q13542
Protein name: Eukaryotic translation initiation factor 4E-binding protein 2

Regulation collected from pathway and interaction resources:
1. MTOR (Serine/threonine-protein kinase mTOR) inhibits (majority of sources) or activates EIF4EBP2 [KEGG, SIGNOR, SPIKE; PMID 14967450, 23100465, 16288292]
2. AR (Androgen receptor) regulates transcription of EIF4EBP2 [HTRIdb; PMID 20610535]
3. MYC (Myc proto-oncogene protein) induces transcription of EIF4EBP2 [DoRothEA-A, HTRI, HTRIdb, RegNetwork, TRED, DoRothEA confidence A; PMID 12747840]
4. Binding partners, no direction known: CRYAB [KEGG]; IGFALS [KEGG]; SOD1 [KEGG]

Intercellular roles and location: intracellular